ammonium metavanadate
Homo sapiens, Comparative Toxicogenomics Database, MeSH C101036

Ammonium metavanadate results in decreased stability of protein:
- CYP1A1 (PMID 20221682)
- NQO1 (PMID 20599494)

Interactions in context:
- ammonium metavanadate inhibits the reaction [Tetrachlorodibenzodioxin results in increased activity of AHR protein] (PMID 20221682)
- ammonium metavanadate inhibits the reaction [Tetrachlorodibenzodioxin results in increased expression of and results in increased activity of CYP1A1 protein] (PMID 20221682)
- ammonium metavanadate inhibits the reaction [Tetrachlorodibenzodioxin results in increased expression of CYP1A1 mRNA] (PMID 20221682)
- ammonium metavanadate affects the reaction [sulforaphane affects the localization of NFE2L2 mRNA] (PMID 20599494)
- ammonium metavanadate affects the reaction [Tetrachlorodibenzodioxin affects the localization of NFE2L2 mRNA] (PMID 20599494)
- ammonium metavanadate inhibits the reaction [sulforaphane results in increased expression of and results in increased activity of NQO1 protein] (PMID 20599494)
- ammonium metavanadate inhibits the reaction [sulforaphane results in increased expression of NQO1 mRNA] (PMID 20599494)
- ammonium metavanadate inhibits the reaction [Tetrachlorodibenzodioxin results in increased expression of and results in increased activity of NQO1 protein] (PMID 20599494)
- ammonium metavanadate inhibits the reaction [Tetrachlorodibenzodioxin results in increased expression of NQO1 mRNA] (PMID 20599494)
